myristoylated pyoverdine intermediate (cpd33900) in ModelSEED biochemistry

formula C70H117N18O22, charge 1; SMILES CCCCCCCCCCCCCC(=O)N[C@@H](CCC(=O)NC(Cc1ccc(O)cc1)C1=[NH+]CC[C@@H](C(=O)N[C@@H](CO)C(=O)N[C@@H](CCCNC(N)=[NH2+])C(=O)N[C@@H](CO)C(=O)N[C@@H](CCCN(O)C=O)C(=O)N[C@H]2CCCCNC(=O)[C@H](C(C)O)NC(=O)[C@H](C(C)O)NC(=O)[C@H](CCCN(O)C=O)NC2=O)N1)C(=O)[O-]; InChIKey GHLHOGCZZCNBNR-BTDMIFMPSA-O

Synonyms: myristoylated ferribactin

MetaCyc CPD-18044

Formed in:
- 11 ATP + L-Glutamate + L-Lysine + L-Arginine + 2 L-Serine + L-Tyrosine + 2 L-Threonine + Myristoyl-CoA + L-2,4-Diaminobutyrate + 2 N5-formyl-N5-hydroxy-L-ornithine => H2O + CoA + 11 PPi + 11 AMP + 12 H+ + myristoylated pyoverdine intermediate (rxn58261)
- H2O [inside] + ATP [inside] + myristoylated pyoverdine intermediate [inside] => ADP [inside] + Phosphate [inside] + H+ [inside] + myristoylated pyoverdine intermediate [outside] (rxn59302)
Consumed in:
- H2O + myristoylated pyoverdine intermediate <=> H+ + Myristic acid + pyoverdine biosynthetic intermediate (rxn40989)
- H2O + myristoylated pyoverdine intermediate <=> Myristic acid + ferribactin (rxn58214)